Relations of Homo sapiens NCOA4P2 in Comparative Toxicogenomics Database, through Pathway Commons

NCOA4P2 is affected by aristolochic acid A [PMID 33212167].